Gene cluster studied by experiment.
Organism: Thermococcus sp. B1001
Genome: AB034969.2, 247-8393
Loci: cgtBACDE
Evidence: enzyme activity assay
PMID: 11489857

Genes in order:

cgtB, 248-2230 (+): CAZyme, CBM34 + GH13_20
cgtA, 2414-4633 (+): CAZyme, GH13_2 + CBM20
cgtC, 4779-6104 (+): transporter, TC 3.A.1.1.16
cgtD, 6151-7053 (+): transporter, TC 3.A.1.1.16
cgtE, 7050-8393 (+): transporter, TC 3.A.1.1.16

This is starch degradation locus of Thermococcus sp. B1001 (PUL0371).